Signed pathway graph from Reactome. Organism: Homo sapiens.

Apaf-1:Cytochrome C is a complex of APAF1, CYCS
Cytochrome C:Apaf-1:ATP:Procaspase-9 is a complex of ATP, CASP9, Apaf-1:Cytochrome C
Cytochrome C:Apaf-1:ATP:Procaspase-9 activates or gives rise to (+) Apoptosome; ADP

Genes (3): APAF1, CASP9, CYCS

Pathway: Formation of apoptosome